A KEGG ortholog group

Diseases
  Congenital pulmonary alveolar proteinosis (H01122)
  Idiopathic pulmonary fibrosis (H01299)

Functional classification
  KEGG Orthology (KO) > Not Included in Pathway or Brite > Unclassified: signaling and cellular processes > Structural proteins

This ortholog is pulmonary surfactant-associated protein C.
KEGG ortholog K26068
Symbol: SFTPC

Genes in model organisms
  Homo sapiens (human): SFTPC
  Mus musculus (house mouse): Sftpc
  Rattus norvegicus (rat): Sftpc

References
  Glasser SW et al. cDNA and deduced amino acid sequence of human pulmonary surfactant-associated proteolipid SPL(Phe). Proc Natl Acad Sci U S A 84:4007-11 (1987) PMID:3035561
